Chloroplast Lipids Metabolism and Function. A Redox Perspective
Chloroplast Lipids Metabolism and Function. A Redox Perspective. M. Luisa Hernández, et al. Front Plant Sci. 2021;12:712022. PMC8375268, F1

Pathways of glycerolipids biosynthesis in Arabidopsis. De novo synthesised fatty acids in chloroplasts are incorporated into lipids via two pathways. The prokaryotic-type pathway takes place exclusively in the chloroplast (dotted box), the eukaryotic-type pathway takes place in the endoplasmic reticulum and the chloroplast using the glycerol backbone assembled in the endoplasmic reticulum. The synthesis of polyunsaturated fatty acids is catalysed by membrane-bound fatty acid desaturases (FADs) in both cell compartments. ACCase, Acetyl-CoA carboxylase; DAG, diacylglycerol; DGDG, digalactosyldiacylglycerol; DGD, DGDG synthase; FADs, membrane-bound fatty acid desaturases; FAS, Fatty acid synthase complex; MGDG, monogalactosyldiacylglycerol; MGD, MGDG synthase; PG, phosphatidylglycerol; SAD, stearoyl-ACP desaturase; SQDG, sulfoquinovosyldiacylglycerol; and SQD, SQDG synthase.
